Regulator: CHD3 (chromodomain helicase DNA binding protein 3)
Species: Homo sapiens
Database: CollecTRI2
Regulator class: candidate transcription cofactor
Content: signed links from curated resources and from text mining of abstracts (ExTRI2); counts in brackets are statements of an increase or a decrease

Activated targets (3):
- ADA (adenosine deaminase): ExTRI2; PMID 17344210
- MYB (MYB proto-oncogene, transcription factor): ExTRI2; PMID 17344210
- NMU (neuromedin U): ExTRI2; PMID 17344210

Repressed targets (1):
- PSEN1 (presenilin 1): ExTRI2 (0 up, 6 down); PMID 17489097, 20036849, 22607268
